Quinolizidine Alkaloid Composition of White Lupin Landraces and Breeding Lines, and Near-Infrared Spectroscopy-Based Discrimination of Low-Alkaloid Material
Quinolizidine Alkaloid Composition of White Lupin Landraces and Breeding Lines, and Near-Infrared Spectroscopy-Based Discrimination of Low-Alkaloid Material. Stefania Barzaghi, et al. Plants (Basel). 2025 Nov;14(21). PMC12608174, F4

Modified biosynthesis pathway of quinolizidine alkaloids in white lupin based on previously published work [19,21,32]
